IL-1 and TNF signal transduction events
Interaction of staphylococci with bone. John A. Wright, et al. Int J Med Microbiol. 2010 Feb;300(2-3):193-204. PMC2814006, Fig. 1

Schematic diagram of IL-1 and TNF signal transduction events. (A) IL-1 binding to IL-1RI results in recruitment of the IL-1 receptor accessory protein IL-1RAcP, which form a complex that, via the intracellular Toll/IL-1 receptor (TIR) domains of the two receptor molecules, engages the MyD88 (myeloid differentiation factor 88) adaptor protein (; ; ). MyD88 binding initiates phosphorylation of IRAK-4 (interleukin-1 receptor-associated kinase 4), IRAK-2 and IRAK-1. IRAK-1 recruits TRAF6 and these two proteins localise to the cell membrane where they associate with TAK1 (TGF-β-activated kinase 1), TAB1 (TAK1-binding protein) and TAB2. The TAK1/TAB1/TAP2/TRAF6 complex translocates to the cytosol where TRAF-6 is poly-ubiquitinated and TAK1 is subsequently phosphorylated, and activates NF-κB, p38 MAPK and JNK. The MyD88 adaptor molecule and downstream signalling events are common to most Toll-like receptors (TLRs), and, via TRAF6, this pathway also converges with RANKL signalling. (B) Engagement of the homotrimeric TNF-R1 receptor by TNF enables recruitment of TRADD (TNF-R1 associated death domain protein) via homotypic death domain interactions. TRADD associates with itself, TRAF2 and RIP1 (receptor-interacting protein 1) and with TRAF5. TNF-R2 is able to directly associate with TRAF2, independently of TRADD. TRAF2 auto-poly-ubiquitinates and ubiquitinates RIP1. Poly-ubiquitination of RIP1 then leads to the recruitment of TAK1, through interactions with TAB1, TAB2 and TAB3, again leading to NF-κB, p38 MAPK and JNK activation (; ).

Text mining of the figure suggests these Homo sapiens genes: TNF, IRAK1, TAB1, TRADD, TRAF2, TAB2, TRAF6, MYD88, TAB3
